MNXR197927: reaction in the MetaNetX namespace

Reaction: CMP (MNXM1103302) + a ganglioside GD3 (d18:1(4E)) (MNXM730360) = CMP-N-acetyl-beta-neuraminate (MNXM1103953) + a ganglioside GM3 (d18:1(4E)) (MNXM1371878)
Not balanced or not checked.
Compounds:
- CMP (MNXM1103302; chebi:60377), C9H12N3O8P, charge -2, SMILES NC1=NC(=O)N([C@@H]2O[C@H](COP(=O)([O-])[O-])[C@@H](O)[C@H]2O)C=C1
- a ganglioside GD3 (d18:1(4E)) (MNXM730360; chebi:78436), C53H88N3O29*, charge -2, SMILES [*]C(=O)N[C@@H](CO[C@@H]1O[C@H](CO)[C@@H](O[C@@H]2O[C@H](CO)[C@H](O)[C@H](O[C@]3(C(=O)[O-])C[C@H](O)[C@@H](NC(C)=O)[C@H]([C@H](O)[C@@H](CO)O[C@]4(C(=O)[O-])C[C@H](O)[C@@H](NC(C)=O)[C@H]([C@H](O)[C@H](O)CO)O4)O3)[C@H]2O)[C@H](O)[C@H]1O)[C@H](O)/C=C/CCCCCCCCCCCCC
- CMP-N-acetyl-beta-neuraminate (MNXM1103953; chebi:57812), C20H29N4O16P, charge -2, SMILES CC(=O)N[C@H]1[C@H]([C@H](O)[C@H](O)CO)O[C@](OP(=O)([O-])OC[C@H]2O[C@@H](N3C=CC(N)=NC3=O)[C@H](O)[C@@H]2O)(C(=O)[O-])C[C@@H]1O
- a ganglioside GM3 (d18:1(4E)) (MNXM1371878; chebi:60065), C42H72N2O21*, charge -1, SMILES [*]C(=O)N[C@@H](CO[C@@H]1O[C@H](CO)[C@@H](O[C@@H]2O[C@H](CO)[C@H](O)[C@H](O[C@]3(C(=O)[O-])C[C@H](O)[C@@H](NC(C)=O)[C@H]([C@H](O)[C@H](O)CO)O3)[C@H]2O)[C@H](O)[C@H]1O)[C@H](O)/C=C/CCCCCCCCCCCCC

The same reaction in each source database:
- Rhea 41760: a ganglioside GM3 (d18:1(4E)) + CMP-N-acetyl-beta-neuraminate = a ganglioside GD3 (d18:1(4E)) + CMP + H(+)
